# SLC25A12
Type: protein
Organism: Homo sapiens
Identifier: O75746
Protein name: Electrogenic aspartate/glutamate antiporter SLC25A12, mitochondrial

Targets:
- SLC25A12 up-regulates the quantity of aspartic acid (small molecule) by relocalization. PMID 12084073
- SLC25A12 down-regulates the quantity of glutamic acid (small molecule) by relocalization. PMID 12084073